MNXR130643: cruzipain

Reaction: 2-Aminobenzoyl-KLR (MNXM162274) + FPKQ-N-(2,4-dinitrophenyl)ethylenediamine (MNXM167744) = 2-Aminobenzoyl-KLRFPKQ-N-(2,4-dinitrophenyl)ethylenediamine (MNXM165759) + H2O (WATER)
Not balanced or not checked.
Compounds:
- 2-Aminobenzoyl-KLR (MNXM162274; sabiorkM:25697)
- FPKQ-N-(2,4-dinitrophenyl)ethylenediamine (MNXM167744; sabiorkM:26744)
- 2-Aminobenzoyl-KLRFPKQ-N-(2,4-dinitrophenyl)ethylenediamine (MNXM165759; sabiorkM:26745)
- H2O (WATER; mnx:WATER), H2O, charge 0, SMILES [H]O[H]
EC numbers: 3.4.22.51 (cruzipain)

The same reaction in each source database:
- SABIO-RK 11610: H2O + 2-Aminobenzoyl-KLRFPKQ-N-(2,4-dinitrophenyl)ethylenediamine = 2-Aminobenzoyl-KLR + FPKQ-N-(2,4-dinitrophenyl)ethylenediamine
